Increased, leukocyte activation
Key event 1411, AOP-Wiki

Level of organisation: Tissue
Upstream events: Increased, leukocyte adherence
Downstream events: Activated, gastric ulcer formation

Part of:
- NSAID induced PTGS2 inactivation to gastric ulcer (AOP 228, as key event)